# Hippo signaling pathway - multiple species - Homo sapiens (human)
KEGG pathway hsa04392
Organism: Homo sapiens (human) (Eukaryotes > Animals > Mammals > Primates)
Class: Environmental Information Processing > Signal transduction

Hippo signaling pathways control diverse aspects of cell proliferation, survival, and morphogenesis in eukaryotes. The core organization of these networks is conserved over a billion years of evolution, with related forms described in animals and fungi. In Drosophila and mammals, Hippo/MST co-operate with Mats/Mob1 and Salvador/WW45 to activate Warts/LATS, which negatively regulates Yorkie/YAP. Yorkie/YAP interact with Scalloped/TEAD to promote gene transcriptions and control organ size through the balance between cell proliferation and apoptosis. In C. elegans, WTS-1 YAP-1 EGL-44 axis is conserved and regulates thermotolerance and healthy lifespan. In S. cerevisiae, the LATS-related Dbf2 or Dbf20 kinase in complex with Mob1 controls mitotic exit and cytokinesis, and the Hippo/MST family of kinases, STE-20, modulates Tec1, the putative yeast TEAD ortholog.

[Interactions and regulation]
DCHS2/DCHS1 indirectly activates the complex of WWC1 + NF2 + FRMD6/FRMD1.
RASSF1 activates STK3.
STK3 activates LATS2/LATS1 and MOB1A/MOB1B by phosphorylation.
LATS2/LATS1 inhibits YAP1/WWTR1 by phosphorylation.
RASSF6 inhibits STK3.
FAT4 indirectly activates the complex of WWC1 + NF2 + FRMD6/FRMD1.
CSNK1E/TPTEP2-CSNK1E indirectly activates the complex of WWC1 + NF2 + FRMD6/FRMD1.
WWC1 indirectly activates the complex of SAV1 + STK3.
RASSF4/RASSF2 inhibits STK3.
LATS2/LATS1 inhibits YAP1 by phosphorylation.
WTIP/AJUBA/LIMD1 inhibits SAV1 and LATS2/LATS1.
YAP1/WWTR1 binds TEAD1 group (TEAD1, TEAD4, TEAD3, TEAD2).
DCHS2/DCHS1 indirectly activates the complex of WWC1 + NF2.
FAT4 indirectly activates the complex of WWC1 + NF2.
CSNK1E/TPTEP2-CSNK1E indirectly activates the complex of WWC1 + NF2.
WWC1 indirectly activates the complex of SAV1 + STK3.
YAP1 binds TEAD1 group.
LATS2/LATS1 inhibits YAP1.
PAK1 indirectly activates TEAD1 group.

[Genes]
TPTEP2-CSNK1E (102800317): TPTEP2-CSNK1E readthrough [K08960; EC 2.7.11.1]
YAP1 (10413): Yes1 associated transcriptional regulator [K16687]
RASSF1 (11186): Ras association domain family member 1 [K09850]
FRMD6 (122786): FERM domain containing 6 [K16822]
WTIP (126374): WT1 interacting protein [K16682]
CSNK1E (1454): casein kinase 1 epsilon [K08960; EC 2.7.11.1]
RASSF6 (166824): Ras association domain family member 6 [K09854]
WWC1 (23286): WW and C2 domain containing 1 [K16685]
WWTR1 (25937): WW domain containing transcription regulator 1 [K16820]
LATS2 (26524): large tumor suppressor kinase 2 [K08791; EC 2.7.11.1]
NF2 (4771): NF2, moesin-ezrin-radixin like (MERLIN) tumor suppressor [K16684]
PAK1 (5058): p21 (RAC1) activated kinase 1 [K04409; EC 2.7.11.1]
DCHS2 (54798): dachsous cadherin-related 2 [K16507]
MOB1A (55233): MOB kinase activator 1A [K06685]
SAV1 (60485): salvador family WW domain containing protein 1 [K16686]
STK3 (6788): serine/threonine kinase 3 [K04412]
TEAD1 (7003): TEA domain transcription factor 1 [K09448]
TEAD4 (7004): TEA domain transcription factor 4 [K09448]
TEAD3 (7005): TEA domain transcription factor 3 [K09448]
FAT4 (79633): FAT atypical cadherin 4 [K16669]
FRMD1 (79981): FERM domain containing 1 [K16821]
RASSF4 (83937): Ras association domain family member 4 [K09851]
TEAD2 (8463): TEA domain transcription factor 2 [K09448]
AJUBA (84962): ajuba LIM protein [K16682]
DCHS1 (8642): dachsous cadherin-related 1 [K16507]
LIMD1 (8994): LIM domain containing 1 [K16682]
LATS1 (9113): large tumor suppressor kinase 1 [K08791; EC 2.7.11.1]
MOB1B (92597): MOB kinase activator 1B [K06685]
RASSF2 (9770): Ras association domain family member 2 [K09851]
